Reaction: H(+) + N-Terminal amino acid + Prolyltripeptides = Peptides-with-pro-in-3rd-position + H2O
Mass and charge balanced.
Compounds:
- H(+) (MNXM1; mnx:PROTON), H, charge 1, SMILES [H+]
- N-Terminal amino acid (MNXM729030; keggC:C01076), C2H3NO*2, charge 0, SMILES [*]C(=O)[C@H]([*])N
- Prolyltripeptides (MNXM732484; seedM:cpd27922), C9H13N3O4*2, charge 0, SMILES [*][C@H]([NH3+])C(=O)N[C@@H]([*])C(=O)N1CCC[C@H]1C(=O)[O-]
- Peptides-with-pro-in-3rd-position (MNXM732315; seedM:cpd27841), C11H15N4O4*4, charge 1, SMILES [*]C(=O)[C@H]([*])NC(=O)[C@@H]1CCCN1C(=O)[C@H]([*])NC(=O)[C@H]([*])[NH3+]
- H2O (WATER; mnx:WATER), H2O, charge 0, SMILES [H]O[H]

The same reaction in each source database:
- ModelSEED: H2O + Peptides-with-pro-in-3rd-position = N-Terminal amino acid + Prolyltripeptides

Names: Xaa-Xaa-Pro tripeptidyl-peptidase
EC numbers: 3.4.14.12 (Xaa-Xaa-Pro tripeptidyl-peptidase)
Source identifiers: ModelSEED rxn44323
MetaNetX MNXR185663
